Pathway figure: Mechanotransduction: Forces, Sensors, and Redox Signaling
Paper: Mechanotransduction: Forces, Sensors, and Redox Signaling. Shampa Chatterjee, et al. Antioxid Redox Signal. 2014 Feb 20;20(6):868-871. PMC3924810, FIG. 1.
Candidate Homo sapiens genes, from OCR of the figure and alias matching: ARNT, EPAS1, ARNT2, HIF3A, HIF1A

Caption: Schematic representation indicating the signal transduction pathway in response to altered mechanical forces, the central role for the generation of reactive oxygen species (ROS), and the downstream physiological responses.
